Pathway figure: Transcriptional regulatory network of proline biosynthesis as mediated by ABA-dependent and ABA-independent pathways
Paper: Toward Unveiling the Mechanisms for Transcriptional Regulation of Proline Biosynthesis in the Plant Cell Response to Biotic and Abiotic Stress Conditions. Marco Zarattini, et al. Front Plant Sci. 2017;8:927. PMC5454058, F2

Caption: Transcriptional regulatory network of proline biosynthesis as mediated by ABA-dependent and ABA-independent pathways. Water and cold stresses activate abscisic acid-dependent and/or –independent signaling pathways, which in turn modulate specific classes of TFs. CREs and TFs involved in ABA-dependent activation of proline biosynthesis are reported in sky blue (A), while those involved in ABA-independent pathway are reported in green (B). ABRE, ABA responsive elements; CE, coupling element; DRE/CRT, dehydration-responsive elements/C-repeat; MYBRS, MYB recognition sequences; NACRS, NAC recognition sequences. Proline accumulation has been reported to occur in response to a variety of stress conditions, under which its possible role may vary from that of a compatible osmolyte lowering the intracellular water potential to avoid water withdrawal from the apoplast (as in the case of drought and salinity, but also under freezing cold), to a protectant for proteins (at high ion concentration) and membranes (to cope with excessive salt or freezing), or an antioxidant (in response to a direct oxidative stress as that caused by heavy metals, or to mitigate oxidative conditions triggered by other stress types). As a function of these different roles, different cytoplasmic levels of proline are most likely needed. The presence of many CREs recognized by various TFs may allow a fine regulation of gene transcription and facilitate the attainment of a certain homeostatic level, as required to deal with a given stressor. Moreover, at the cellular level the effect of different stresses is virtually the same. For instance, cell dehydration occurs as a consequence of drought, excess salt in the soil, or ice crystal formation in the apoplast. The presence of apparently redundant regulatory networks, as the ABA-dependent and ABA-independent pathways, may therefore be functional to distinguish among these different stress conditions. However, a cross-talk between them is essential to ensure the attainment of a suitable response. Despite the importance of this aspect for a proper understanding of the plant cell reaction to stress, to date our knowledge of how the two signaling pathways regulate each other is still limited, or restricted to partial aspects (; ). The flux through one pathway may affect the other, and they might act in an additive or negatively regulatory way, or might compete for a target. Shared elements are expected to work as nodes, allowing the cross-talk. Since recent data suggest that high intracellular proline levels may induce in turn the catabolic pathway influencing mitochondrial respiration and reactive oxygen species generation (; ), proline synthesis could represent one of these nodes. Further work is required to shed light on this possibility.
